VN1R5 (Homo sapiens): relations recorded in Comparative Toxicogenomics Database

VN1R5 is affected by atrazine [PMID 22378314]; sodium arsenite [PMID 29301061].